(5S)-hydroperoxy-(18R)-hydroxy-(6E,8Z,11Z,14Z,16E)-eicosapentaenoate + AH2 = resolvin E2 + A + H2O
Rhea reaction RHEA:52020

Left side:
- (5S)-hydroperoxy-(18R)-hydroxy-(6E,8Z,11Z,14Z,16E)-eicosapentaenoate [5(S)-hydroperoxy-18(R)-hydroxy-(6E,8Z,11Z,14Z,16E)-icosapentaenoate]: CHEBI:132218; formula C20H29O5, charge -1; SMILES CC[C@@H](O)/C=C/C=C\C/C=C\C/C=C\C=C\[C@H](CCCC(=O)[O-])OO
- AH2 [hydrogen donor]: CHEBI:17499; formula H2R, charge 0; SMILES [H]*[H]
Right side:
- resolvin E2 [resolvin E2(1−)]: CHEBI:133368; formula C20H29O4, charge -1; SMILES CC[C@@H](O)/C=C/C=C\C/C=C\C/C=C\C=C\[C@@H](O)CCCC(=O)[O-]
- A [hydrogen acceptor]: CHEBI:13193; formula R, charge 0; SMILES *
- H2O [water]: CHEBI:15377; formula H2O, charge 0; SMILES O
Reaction SMILES (left to right): CC[C@@H](O)/C=C/C=C\C/C=C\C/C=C\C=C\[C@H](CCCC(=O)[O-])OO.[H]*[H]>>CC[C@@H](O)/C=C/C=C\C/C=C\C/C=C\C=C\[C@@H](O)CCCC(=O)[O-].*.[H]O[H]
Status: approved, chemically balanced.
Cross-references: MetaCyc RXN66-547; Reactome R-HSA-9018901.3

Literature: PMID:21206090, PMID:22450811, PMID:17114001
